# 4alpha-Formylergosta-7,24(24(1))-dien-3beta-ol
KEGG compound C22118

## Properties
  Formula: C29H46O2
  Exact mass: 426.3498
  Mol weight: 426.67

## Reactions
  4alpha-(Hydroxymethyl)ergosta-7,24(24(1))-dien-3beta-ol + 2 Ferrocytochrome b5 + Oxygen + 2 H+ <=> 4alpha-Formylergosta-7,24(24(1))-dien-3beta-ol + 2 Ferricytochrome b5 + 2 H2O (R12373, EC 1.14.18.11)
  4alpha-Formylergosta-7,24(24(1))-dien-3beta-ol + 2 Ferrocytochrome b5 + Oxygen + 2 H+ <=> 3beta-Hydroxyergosta-7,24(24(1))-dien-4alpha-carboxylate + 2 Ferricytochrome b5 + H2O (R12374, EC 1.14.18.11)

## Cross-references
  PubChem: 405226310
